Complex: Enoyl CoA hydratase/isomerase complex
Organism: Escherichia coli K-12
Complex Portal accession: CPX-5681
Also called: PaaF-PaaG hydratase-isomerase complex
Assembly: Heterododecamer

Catalyzes consecutive steps along the phenylacetate degradation pathway: the unusual rearrangement of the 2-oxepin-2(3H)-ylideneacetyl-CoA (oxepin-CoA) to the alpha,beta-unsaturated thioester 2,3-dehydroadipyl-CoA and the reversible conversion of 2,3-dehydroadipyl-CoA into 3-hydroxyadipyl-CoA. The PA utilization pathway is the main mechanism for degradation of a variety of organic compounds.

Properties: The complex has a four-layered structure composed of homotrimeric discs of paaF and paaG with two paaF discs in the center sandwiched between paaG discs on each end

Gene Ontology: enoyl-CoA hydratase activity (GO:0004300); phenylacetate catabolic process (GO:0010124); catalytic complex (GO:1902494); isomerase activity (GO:0016853)

Components:
paaF (2,3-dehydroadipyl-CoA hydratase, UniProt P76082), 6 copies
paaG (1,2-epoxyphenylacetyl-CoA isomerase, UniProt P77467), 6 copies

EC: 5.3.3.18, 4.2.1.17
Rhea reactions: RHEA:31843, RHEA:16105, RHEA:20724
PDB structures: 4FZW
Evidence: physical interaction evidence used in manual assertion (ECO:0000353); intact:EBI-25475134